MNXR194891: reaction in the MetaNetX namespace

Reaction: MICAL-3 (MNXM1137260) + O-Phosphocholine-Rab1b-mantGppNHp (MNXM1137261) = Enzyme-ligand complex (MNXM162296)
Not balanced or not checked.

The same reaction in each source database:
- SABIO-RK 15449: MICAL-3 + O-Phosphocholine-Rab1b-mantGppNHp = Enzyme-ligand complex
